INO80C (INO80 complex subunit C)
Signalling relations curated in SPIKE. Organism: Homo sapiens.

- Member of: INO80 (complex)
- Interacts with: SAT1 (IP) [PMID 16169070]